Protein: krsA
Species: Dictyostelium discoideum
Database: Gene Ontology annotations (dictyBase)
Regulator gene: DDB_G0284181, MST subfamily kinase

Targets (1):
- krsA (O61125), MST subfamily kinase: target of protein kinase activity, direct assay, PMID 16842885
